Automatic matches of the figure's words to Homo sapiens gene names (unchecked): RAC1, RAC3, RHOG, PLXNA3, MYB, RAC2, SLC44A2, SND1

Caption: Proposed model of SND2-mediated SCW regulation in IFs. Solid lines indicate known direct protein-DNA interactions. Dashed lines indicate direct or indirect protein-DNA interactions. Master regulator SND1 is activated by a signal transduction pathway proposed by Oikawa et al. [] (a). SND1 directly activates transcription of MYB103 and SND3 (b), and indirectly activates SND2 through an unknown intermediate (c; []). SND2 activates cellulose-synthesizing CesAs, either directly (d) or through the activation of MYB103 (e), which is known to activate SCW cellulose gene, CesA8 []. SND2 regulates hemicellulosic genes (f; Table 1), independently to a similar role played by direct SND1 targets MYB46, MYB83 or C3H14 [-]. SND2 plays a role in lignification through activation of lignin polymerization genes LAC4 and LAC17 (g; Table 1), but it does not regulate monolignol biosynthetic genes as is the case for MYB58, MYB63 and MYB85 (h) [,]. SND2 activates transcription of GPI-anchored FLA11/FLA12, CTL2 and other components of the signal transduction pathway (i), which leads to upregulation of SND1 (a).
Paper: SND2, a NAC transcription factor gene, regulates genes involved in secondary cell wall development in Arabidopsis fibres and increases fibre cell area in Eucalyptus. Steven G Hussey, et al. BMC Plant Biol. 2011;11:173-173. PMC3289092, Figure 5
Pathway figure: Proposed model of SND2-mediated SCW regulation in IFs
